EC 1.7.1.1: nitrate reductase (NADH) (BRENDA) (part 3 of 7)

Cofactors:
- no measurable activity in presence of NADPH; Selaginella kraussiana [Nemie-Feyissa 2013]
- the enzyme is associated with a cytochrome of the b type; Chlorella sp. [Solomonson 1972]
- cytochrome b5 (with heme, central domain); Chlamydomonas reinhardtii, Homo sapiens [Llamas 2017]
- FAD; Spinacia oleracea, Saccharomyces cerevisiae, Zea mays, Arabidopsis thaliana, Lactuca sativa, Hordeum vulgare [Barber 2002, Quan 2005, Barbier 2005, Dubois 2005, Sicher 2008]
- FAD (2-3 mol of FAD per mol of enzyme); Chlorella vulgaris [Giri 1979]
- FAD (C-terminal domain); Chlamydomonas reinhardtii, Homo sapiens [Llamas 2017]
- FAD (contains 1 FAD per subunit); Chlorella vulgaris, Cucurbita maxima [Solomonson 1986a, Solomonson 1986b, Redinbaugh 1985]
- FAD (contains FAD); Hordeum vulgare, Chlorella vulgaris [Wray 1979, Giri 1979]
- FAD (contains a minimum of 2 molecules of FAD); Chlorella vulgaris [Solomonson 1975]
- FAD (molybdenum, heme and FAD components are localized in distinct domains which are covalently linked by exposed hinge regions); Spinacia oleracea [Kubo 1988]
- FAD (required for NADH-diaphorase activity); Spinacia oleracea [Castillo 1976]
- FAD (required for maximal activity, Km: 8 nM); Hordeum vulgare [Oji 1985]
- FAD (the FAD cofactor is located in the cleft between the N-terminal FAD-binding domain and the C-terminal NADH-binding domain. The cofactor is located in the cleft between the two domains and interacts primarily with the FAD-binding domain); Ulva prolifera [You 2018]
- heme; Zea mays, Arabidopsis thaliana [Barbier 2005, Lambeck 2010]
- heme (2-3 mol of heme per mol of enzyme); Chlorella vulgaris [Giri 1979]
- heme (contains 1 heme per subunit); Chlorella vulgaris, Cucurbita maxima [Solomonson 1986a, Solomonson 1986b, Redinbaugh 1985]
- heme (contains a minimum of 2 molecules of heme); Chlorella vulgaris [Solomonson 1975]
- heme (enzyme contains a functional heme); Spinacia oleracea [Fido 1984]
- heme (molybdenum, heme and FAD components are localized in distinct domains which are covalently linked by exposed hinge regions); Spinacia oleracea [Kubo 1988]
- heme (prosthetic group); Chlorella vulgaris [Giri 1979]
- molybdenum cofactor (N-terminal domain); Chlamydomonas reinhardtii, Homo sapiens [Llamas 2017]
- NADH; Glycine max, Zea mays, Hordeum vulgare, Chlorella vulgaris, Spinacia oleracea, Cucurbita pepo, Triticum aestivum, Oryza sativa, Agrostemma githago, Auxenochlorella pyrenoidosa, Chlorella sp., Cucurbita maxima, Solanum lycopersicum, Nicotiana tabacum, Ankistrodesmus braunii, Thalassiosira pseudonana, Cucurbita sp., Pisum arvense, Suaeda maritima, Cucumis sativus, Capsicum frutescens, Raphanus sativus, Brassica oleracea, Lemna minor, Amaranthus hybridus, Chenopodium album, [Chlorella] fusca, Skeletonema costatum, Dunaliella tertiolecta, Skeletonema tropicum, Thalassiosira antarctica, Phaeocystis antarctica, Amaranthus tricolor, Sinapis alba, Nicotiana plumbaginifolia, Bradyrhizobium sp., Gossypium hirsutum, Arabidopsis thaliana, Rhodobacter capsulatus, Neopyropia yezoensis, Agarophyton tenuistipitatum, Saccharomyces cerevisiae, Phragmites australis, Glyceria maxima, Tetraselmis gracilis, Triticum turgidum subsp. durum, Lactuca sativa, Brassica juncea, Camellia sinensis, Ulva sp., Mycobacterium tuberculosis, Lupinus albus, Helianthus annuus, Fusarium oxysporum, Selaginella kraussiana, Chlamydomonas reinhardtii, Homo sapiens, Agarophyton chilense [Streit 1985, Gowri 1989, Min Kuo 1982, Howard 1982, Howard 1981, De La Rosa 1981, Kuo 1980, Wray 1979, Giri 1979, Smarrelli 1979, Sherrard 1979, Maldonado 1978, Jolly 1978, Campbell 1978, Solomonson 1975, Kadam 1974, Kende 1972, Vennesland 1971, Solomonson 1972, Smarrelli 1983, Ferrario 1983, Jawali 1983, Redinbaugh 1983, Datta 1983, Daniel-Vedele 1989]
- NADH; further papers [Vaucheret 1989, Barber 1989, Balanidin 1986, Solomonson 1986a, Jawali 1984, Aryan 1984, Smarrelli 1980, Echevarria 1984, Aryan 1985, Jones 1985, Trinity 1991, Long 1990, Barber 1990, Kubo 1988, Barber 1987, Oji 1987, Kay 1986, Campbell 1986, Batt 1983, Solomonson 1987, Poulle 1987, Leong 1980, Maldonado 1982, Aryan 1983, Palacian 1974]
- NADH; further papers [Wallace 1975, De La Rosa 1977, Wray 1981, Maurino 1986, Billard 1982, Kuo 1982, Leong 1982, Schloemer 1973, Hageman 1971, Zumft 1970, Sorger 1986, Gao 2000, Sane 1987, Schuster 1989, Castillo 1976, Solomonson 1986b, Fido 1987, Nakagawa 1984, Campbell 1983, Nakagawa 1985, Fido 1984, Redinbaugh 1985, Oji 1985, Moureaux 1989, Hyde 1990]
- NADH; further papers [Chamber-Perez 2002, Jolly 1976, Tischler 1978, Skipper 2001, Blasco 1997, Lim 2001, Trimboli 1996, Quinn 1996, Barber 2001, Kanayama 1999, Nakamura 1993, Lopes 2002, Su 1997, Gao 1993, Barber 2002, Sherameti 2005, Quan 2005, Reda 2006, Munzarova 2006, Rigobello-Masini 2006, Carillo 2005, Barbier 2005, Dubois 2005, Fan 2006, Nathawat 2005]
- NADH; further papers [Venkatesan 2005, Lartigue 2005, Sohaskey 2005, Correia 2005, Sinnige 2005, Debouba 2006, Provan 2006, Fujii 2008, Sicher 2008, Lambeck 2010, Nemie-Feyissa 2013, Llamas 2017, Chow 2013]
- NADPH; Physcomitrium patens [Nemie-Feyissa 2013]

Metals and ions:
- increased ionic strength stimulates NADH:nitrate reductase activity; Chlorella vulgaris [Kay 1986]
- tungsten cannot replace for molybdenum in the GST-tagged protein; Spinacia oleracea [Pollock 2002]
- Ca2+ (activates); Amaranthus tricolor [Sane 1987]
- EDTA (5 mM, 27% increase of activity at pH 7.5); Cucumis sativus [Reda 2006]
- Fe; Zea mays, Arabidopsis thaliana [Barbier 2005]
- Fe2+ (heme); Chlamydomonas reinhardtii, Homo sapiens [Llamas 2017]
- Mg2+ (1 mM); Nicotiana tabacum [Provan 2006]
- Mo6+ (contains one Mo6+ per subunit); Chlorella vulgaris [Solomonson 1986a]
- Molybdenum; Zea mays, Arabidopsis thaliana, Agarophyton chilense [Barbier 2005, Chow 2013]
- Molybdenum (Mo/protein ratio 0.44 for His-tagged protein, 0.93 for GST-tagged protein); Spinacia oleracea [Pollock 2002]
- Molybdenum (application of molybdenum triggers NR activity); Camellia sinensis [Venkatesan 2005]
- Molybdenum (contains 1 molybdenum per subunit); Chlorella vulgaris, Cucurbita maxima [Solomonson 1986b, Redinbaugh 1985]
- Molybdenum (contains a minimum of 2 molecules of molybdenum); Chlorella vulgaris [Solomonson 1975]
- Molybdenum (enzyme contains molybdenum); Chlorella vulgaris [Giri 1979]
- Molybdenum (gamma subunit which carries molybdenum-containing component of 1000 Da); Hordeum vulgare [Wray 1979]
- Molybdenum (molybdenum, heme and FAD components are localized in distinct domains which are covalently linked by exposed hinge regions. The molybdenum domain appears to be important in the maintenance of subunit interactions in the enzyme complex); Spinacia oleracea [Kubo 1988]
- Molybdenum (oxidation-reduction midpoint potentials of the molybdenum center: -8 mV for the Mo(VI)/Mo(V) couple and -42 mV for the Mo(V)/Mo(IV) couple); Spinacia oleracea [Barber 1987]
- Molybdenum (present in the active center); Chlamydomonas reinhardtii, Homo sapiens [Llamas 2017]
- NaCl (100 mM NaCl increases enzyme activity in leaves from plants grown on 0.1 or 1 mM nitrate about 3fold); Triticum turgidum subsp. durum [Carillo 2005]
- Ni2+ (a significant improvement of activity is achieved after cyanide treatment by addition of 5 mM NiCl2 which increases the enzyme recovery in leaf extract up to 63%); Glyceria maxima [Munzarova 2006]
- Sodium azide (1 mM, 50% stimulation of menadione reduction); Cucurbita pepo [Smarrelli 1979]

Activators (+):
- Co-cultivation of Arabidopsis seedlings with Piriformospora indica causes a 29.8% increase in the plant-specific NADH-dependent NR activity in the roots; Arabidopsis thaliana [Sherameti 2005]
- Co-cultivation of tobacco seedlings with Piriformospora indica causes a 50.2% increase in the plant-specific NADH-dependent activity in the roots.; Nicotiana tabacum [Sherameti 2005]
- enzyme does not reveal any effects of light/darkness on nitrate reductase activity state; Physcomitrium patens [Nemie-Feyissa 2013]
- no activity recovering effect of Ni2+ application after cyanide treatment; Phragmites australis [Munzarova 2006]
- 2-mercaptoethylamine (5 mM, 5.6fold stimulation); Thalassiosira pseudonana [Smarrelli 1980]
- 8-bromo-cyclic GMP (addition of 8Br-cGMP, an analogous compound of the secondary messenger cGMP and a secondary signal molecule itself, increases significantly nitrate reductase activity by 51% at 0.01 mM); Agarophyton chilense [Chow 2013]
- Calmodulin (activates); Amaranthus tricolor [Sane 1987]
- EDTA (reduction of nitrate and menadione requires EDTA); Cucurbita pepo [Smarrelli 1979]
- GSH (5 mM, 3.8fold stimulation); Thalassiosira pseudonana [Smarrelli 1980]
- HPO42- (activates); Hordeum vulgare [Oji 1985]
- L-Cys (5 mM, 5.6fold stimulation); Thalassiosira pseudonana [Smarrelli 1980]
- L-cysteic acid (5 mM, 2fold stimulation); Thalassiosira pseudonana [Smarrelli 1980]
- L-cysteine methyl ester (5 mM, 5.6fold stimulation); Thalassiosira pseudonana [Smarrelli 1980]
- light (enzyme is posttranslationally activated by light. Light also has a positive effect also on de novo synthesis of nitrate reductase. Daily variations in nitrate reductase activity are mainly caused by post-translational modifications. As for angiosperms, the post-translational light activation is inhibited by 3-(3,4-dichlorophenyl)-1,1-dimethylurea, an inhibitor of photosynthesis and stomata opening); Selaginella kraussiana [Nemie-Feyissa 2013]
- methylene blue (a guanyl cyclase inhibitor, increases significantly the enzymatic activity by 141% at 0.05 mM); Agarophyton chilense [Chow 2013]
- phosphate (25 mM, increases activity with a nitrate concentration of 2 mM, decreases activity with a nitrate concentration of 0.1 mM); Hordeum vulgare [Oji 1987]
- phosphate (stimulates); Chlorella vulgaris [Howard 1981, Kay 1986]

References:
[Streit 1985] Streit, L.; Nelson, R.S.; Harper, J.E. Nitrate reductases from wild-type and nr1-mutant soybean (Glycine max L. merr.) leaves (1985), Plant Physiol., 78, 80-84.
[Gowri 1989] Gowri, G.; Campbell, W.H. cDNA clones for corn leaf NADH:nitrate reductase and chloroplast NAD(P)+:glyceraldehyde-3-phosphate dehydrogenase (1989), Plant Physiol., 90, 792-798.
[Min Kuo 1982] Min Kuo, T.; Somers, D.A.; Kleinhofs, A.; Warner, R.L. NADH-nitrate reductase in barley leaves. Identification and amino acid composition of subunit protein (1982), Biochim. Biophys. Acta, 708, 75-81.
[Howard 1982] Howard, W.D.; Solomonson, L.P. Quaternary structure of assimilatory NADH:nitrate reductase from Chlorella (1982), J. Biol. Chem., 257, 10243-10250.
[Howard 1981] Howard, W.D.; Solomonson, L.P. Kinetic mechanism of assimilatory NADH:nitrate reductase from Chlorella (1981), J. Biol. Chem., 256, 12725-12730.
[De La Rosa 1981] De La Rosa, F.F.; Palacian, E. Spinach nitrate reductase. Kinetic studies of NADH-diaphorase (1981), Plant Sci. Lett., 21, 1-8.
[Kuo 1980] Kuo, T.; Kleinhofs, A.; Warner, R.L. Purification and partial characterization of nitrate reductase from barley leaves (1980), Plant Sci. Lett., 17, 371-381.
[Wray 1979] Wray, J.L.; Small, I.S.; Brown, J. A model for the subunit composition of higher-plant NADH-nitrate reductase (1979), Biochem. Soc. Trans., 7, 739-741.
[Giri 1979] Giri, L.; Ramadoss, C.S. Physical studies on assimilatory nitrate reductase from Chlorella vulgaris (1979), J. Biol. Chem., 254, 11703-11712.
[Smarrelli 1979] Smarrelli, J.; Campbell, W.H. NADH dehydrogenase activity of higher plant nitrate reductase (NADH) (1979), Plant Sci. Lett., 16, 139-147.
[Sherrard 1979] Sherrard, J.H.; Dalling, M.J. In vitro stability of nitrate reductase from wheat leaves (1979), Plant Physiol., 63, 346-353.
[Maldonado 1978] Maldonado, J.M.; Notton, B.A.; Hewitt, E.J. Inhibitory effects of ferrocytochrome c on NADH-nitrate reductase activity of spinach (Spinacia oleracea L.) (1978), Plant Sci. Lett., 13, 143-150.
[Jolly 1978] Jolly, S.O.; Tolbert, N.E. NADH-nitrate reductase inhibitor from soybean leaves (1978), Plant Physiol., 62, 197-203.
[Campbell 1978] Campbell, W.H.; Smarrelli, J. Purification and kinetics of higher plant NADH:nitrate reductase (1978), Plant Physiol., 61, 611-616.
[Solomonson 1975] Solomonson, L.P.; Lorimer, G.H.; Hall, R.L.; Borchers, R.; Bailey, J.L. Reduced nicotinamide adenine dinucleotide-nitrate reductase of Chlorella vulgaris. Purification, prosthetic groups, and molecular properties (1975), J. Biol. Chem., 250, 4120-4127.
[Kadam 1974] Kadam, S.S.; Gandhi, A.P.; Sawhney, S.K.; Naik, M.S. Inhibitor of nitrate reductase in the roots of rice seedlings and its effect on the enzyme activity in the presence of NADH (1974), Biochim. Biophys. Acta, 350, 162-170.
[Kende 1972] Kende, H.; Shen, T.C. Nitrate reductase in Agrostemma githago. Comparison of the inductive effects of nitrate and cytokinin (1972), Biochim. Biophys. Acta, 286, 118-125.
[Vennesland 1971] Vennesland, B.; Jetschmann, C. The nitrate reductase of chlorella pyrenoidosa (1971), Biochim. Biophys. Acta, 229, 554-564.
[Solomonson 1972] Solomonson, L.P.; Vennesland, B. Properties of a nitrate reductase of Chlorella (1972), Biochim. Biophys. Acta, 267, 544-557.
[Smarrelli 1983] Smarrelli, J.; Campbell, W.H. Heavy metal inactivation and chelator stimulation of higher plant nitrate reductase (1983), Biochim. Biophys. Acta, 742, 435-445.
[Ferrario 1983] Ferrario, S.; Hirel, B.; Gadal, P. Immuno chemical characterization of nitrate reductase from spinach leaves and roots (1983), Biochem. Biophys. Res. Commun., 113, 733-737.
[Jawali 1983] Jawali, N.; Sane, P.V. Mechanism of reactivation of cyanide-inactivated nitrate reductase by flavins in light (1983), FEBS Lett., 158, 213-216.
[Redinbaugh 1983] Redinbaugh, M.G.; Campbell, W.H. Reduction of ferric citrate catalyzed by NADH:nitrate reductase (1983), Biochem. Biophys. Res. Commun., 114, 1182-1188.
[Datta 1983] Datta, N.; Rao, L.V.M.; Guha-Mukherjee, S.; Sopory, S.K. Activation and stabilization of nitrate reductase by NADH in wheat and maize (1983), Phytochemistry, 22, 821-824.
[Daniel-Vedele 1989] Daniel-Vedele, F.; Dorbe, M.F.; Caboche, M.; Rouze, P. Cloning and analysis of the tomato nitrate reductase-encoding gene: protein domain structure and amino acid homologies in higher plants (1989), Gene, 85, 371-380.
[Vaucheret 1989] Vaucheret, H.; Vincentz, M.; Kronenberger, J.; Caboche, M.; Rouze, P. Molecular cloning and characterisation of the two homologous genes coding for nitrate reductase in tobacco (1989), Mol. Gen. Genet., 216, 10-15.
[Barber 1989] Barber, M.J.; Notton, B.A.; Kay, C.J.; Solomonson, L.P. Chloride inhibition of spinach nitrate reductase (1989), Plant Physiol., 90, 70-94.
[Balanidin 1986] Balanidin, T.; Fernandez, V.M.; Aparicio, P.J. Characterization of the reversible inactivation of Ankistrodesmus braunii nitrate reductase by hydroxylamine (1986), Plant Physiol., 82, 65-70.
[Solomonson 1986a] Solomonson, L.P.; McCreery, M.J. Radiation inactivation of assimilatory NADH:nitrate reductase from Chlorella. Catalytic and physical sizes of functional units (1986), J. Biol. Chem., 261, 806-810.
[Jawali 1984] Jawali, N.; Sane, P.V. Inhibition of the nitrate reductase complex from spinach by oxylamines (1984), Phytochemistry, 23, 225-228.
[Aryan 1984] Aryan, A.P.; Wallace, W.; Nicholas, D.J.D. Effects of NADH and thiol compounds on wheat leaf nitrate reductase (1984), Phytochemistry, 23, 719-721.
[Smarrelli 1980] Smarrelli, J.; Campbell, W.H. Activation of Thalassiosira pseudonana NADH: nitrate reductase (1980), Phytochemistry, 19, 1601-1605.
[Echevarria 1984] Echevarria, C.; Maurino, S.G.; Maldonado, J.M. Reversible inactivation of maize leaf nitrate reductase (1984), Phytochemistry, 23, 2155-2158.
[Aryan 1985] Aryan, A.P.; Wallace, W. Reversible inactivation of wheat leaf nitrate reductase by NADH, involving superoxide ions generated by the oxidation of thiols and FAD (1985), Biochim. Biophys. Acta, 827, 215-220.
[Jones 1985] Jones, P.W.; Mhuimhneachain, M.N. The activity and stability of wheat nitrate reductase in vitro (1985), Phytochemistry, 24, 385-392.
[Trinity 1991] Trinity, P.M.; Filner, P. Activation and inactivation of NADH nitrate reductase in tobacco XD cells (1991), Phytochemistry, 30, 69-71.
[Long 1990] Long, D.M.; Oaks, A. Stabilization of nitrate reductase in maize roots by chymostatin (1990), Plant Physiol., 93, 846-850.
[Barber 1990] Barber, M.J.; Notton, B.A. Spinach nitrate reductase (1990), Plant Physiol., 93, 537-540.
[Kubo 1988] Kubo, Y.; Ogura, N.; Nakagawa, H. Limited proteolysis of the nitrate reductase from spinach leaves (1988), J. Biol. Chem., 263, 19684-19689.
[Barber 1987] Barber, M.J.; Notton, B.A.; Solomonson, L.P. Oxidation-reduction midpoint potentials of the molybdenum center in spinach NADH:nitrate reductase (1987), FEBS Lett., 213, 372-374.
[Oji 1987] Oji, Y.; Ryoma, Y.; Wakiuchi, N.; Okamoto, S. Effect of inorganic orthophosphate on in vitro activity of NADH-nitrate reductase isolated from 2-row barley leaves (1987), Plant Physiol., 83, 472-474.
[Kay 1986] Kay, C.J.; Barber, M.J. Assimilatory nitrate reductase from Chlorella. Effect of ionic strength and pH on catalytic activity (1986), J. Biol. Chem., 261, 14125-14129.
[Campbell 1986] Campbell, W.H. Properties of bromophenol blue as an electron donor for higher plant NADH:nitrate reductase (1986), Plant Physiol., 82, 729-732.
[Batt 1983] Batt, R.G.; Wallace, W. A comparison of the effect of trypsin and a maize root proteinase on nitrate reductase and other enzymes from maize (1983), Biochim. Biophys. Acta, 744, 205-211.
[Solomonson 1987] Solomonson, L.P.; Mc Creery, M.J.; Kay, C.J.; Barber, M.J. Radiation inactivation analysis of assimilatory NADH:nitrate reductase. Apparent functional sizes of partial activities associated with intact and proteolytically modified enzyme (1987), J. Biol. Chem., 262, 8934-8939.
[Poulle 1987] Poulle, M.; Oaks, A.; Bzonek, P.; Goodfellow, V.J.; Solomonson, L.P. Characterization of nitrate reductases from corn leaves (Zea mays cv W64AxW182E) and Chlorella vulgaris (1987), Plant Physiol., 85, 375-378.
[Leong 1980] Leong, C.C.; Shen, T.C. Nitrate reductase inhibitor of rice plants (1980), Biochim. Biophys. Acta, 612, 245-252.
[Maldonado 1982] Maldonado, J.M.; Notton, B.A.; Hewitt, E.J. The reactivation of nitrate reductase from spinach (Spinacea oleracea L.) inactivated by NADH and cyanide: effects of peroxidase and associated systems (1982), Planta, 156, 289-294.
[Aryan 1983] Aryan, A.P.; Batt, R.G.; Wallace, W. The reactivation of nitrate reductase from spinach (Spinacia oleracea L.) Inactivated by NADH and cyanide: effects of peroxidase and associated systems (1983), Plant Physiol., 71, 582-587.
[Palacian 1974] Palacian, E.; De La Rosa, F.; Castillo, F.; Gomez-Moreno, C. Nitrate reductase from Spinacia oleracea. Reversible inactivation by NAD(P)H and by thiols (1974), Arch. Biochem. Biophys., 161, 441-447.
[Wallace 1975] Wallace, W. Effects of a nitrate reductase inactivating enzyme and NAD(P)H on the nitrate reductase from higher plants and Neurospora (1975), Biochim. Biophys. Acta, 377, 239-250.
[De La Rosa 1977] De La Rosa, F.F.; Castillo, F.; Palacian, E. Effects of denaturing agents on spinach nitrate reductase (1977), Phytochemistry, 16, 875-879.
[Wray 1981] Wray, J.L.; Kirk, D.W. Inhibition of NADH-nitrate reductase degradation in barley leaf extracts by leupeptin (1981), Plant Sci. Lett., 23, 207-213.
[Maurino 1986] Maurino, S.G.; Echevarria, C.; Mejias, J.A.; Vargas, M.A.; Maldonado, J.M. Properties of the in vivo nitrate reductase assay in maize, soybean, and spinach leaves (1986), J. Plant Physiol., 124, 123-130.
[Billard 1982] Billard, J.P.; Boucaud, J. Effect of sodium chloride on the nitrate reductase of Suaeda maritima var. macrocarpa (1982), Phytochemistry, 21, 1225-1228.
[Kuo 1982] Kuo, T.M.; Warner, R.L.; Kleinhofs, A. In vitro stability of nitrate reductase from barley leaves (1982), Phytochemistry, 21, 531-533.
[Leong 1982] Leong, C.C.; Shen, T.C. Action kinetics of the inhibition of nitrate reductase of rice plants (1982), Biochim. Biophys. Acta, 703, 129-133.
[Schloemer 1973] Schloemer, R.H.; Garrett, R.H. Partial purification of the NADH-nitrate reductase complex from Chlorella pyrenoidosa (1973), Plant Physiol., 51, 591-593.
[Hageman 1971] Hageman, R.H.; Hucklesby, D.P. Nitrate reductase from higher plants (1971), Methods Enzymol., 23A, 491-503.
[Zumft 1970] Zumft, W.G.; Aparicio, P.J.; Paneque, A.; Losada, M. Structural and functional role of FAD in the NADH-nitrate reducing system from Chlorella (1970), FEBS Lett., 9, 157-160.
[Sorger 1986] Sorger, G.; Gooden, D.O.; Earle, E.D.; McKinnon, J. NADH nitrate reductase and NAD(P)H nitrate reductase in genetic variants and regenerating callus of maize (1986), Plant Physiol., 82, 473-478.
[Gao 2000] Gao, Y.; Smith, G.J.; Alberte, R.S. Temperature dependence of nitrate reductase activity in marine phytoplankton: Biochemical analysis and ecological implications (2000), J. Phycol., 36, 304-313.
[Sane 1987] Sane, P.V.; Kumar, N.; Baijal, M.; Singh, K.K.; Kochhar, V.K. Activation of nitrate reductase by calcium and calmodulin (1987), Phytochemistry, 26, 1289-1291.
[Schuster 1989] Schuster, C.; Schmidt, S.; Mohr, H. Effect of nitrate, ammonium, light and a plastidic factor on the appearance of multiple forms of nitrate reductase in mustard (Sinapis alba L.) cotyledons (1989), Planta, 177, 74-83.
[Castillo 1976] Castillo, F.; De La Rosa, F.F.; Calero, F.; Palacian, E. Nitrate reductase from Spinacia oleracea. FAD and the inactivation by NAD (P) H (1976), Biochem. Biophys. Res. Commun., 69, 277-284.
[Solomonson 1986b] Solomonson, L.P.; Barber, M.J.; Robbins, A.P.; Oaks, A. Functional domains of assimilatory NADH:nitrate reductase from Chlorella (1986), J. Biol. Chem., 261, 11290-11294.
[Fido 1987] Fido, R.J. Purification of nitrate reductase from spinach (Spinacia oleracea L.) by immunoaffinity chromatography using a monoclonal antibody (1987), Plant Sci., 50, 111-115.
[Nakagawa 1984] Nakagawa, H.; Poulle, M.; Oaks, A. Characterization of nitrate reductase from corn leaves (Zea mays cv W64A * W182E) (1984), Plant Physiol., 75, 285-289.
[Campbell 1983] Campbell, J.M.; Wray, J.L. Purification of barley nitrate reductase and demonstration of nicked subunits (1983), Phytochemistry, 22, 2375-2382.
[Nakagawa 1985] Nakagawa, H.; Yonemura, Y.; Yamamoto, H.; Sato, T.; Ogura, N.; Sato, R. Spinach nitrate reductase. Purification, molecular weight, and subunit composition (1985), Plant Physiol., 77, 124-128.
[Fido 1984] Fido, R.J.; Notton, B.A. Spinach nitrate reductase: further purification and removal of nicked sub-units by affinity chromatography (1984), Plant Sci. Lett., 37, 87-91.
[Redinbaugh 1985] Redinbaugh, M.G.; Campbell, W.H. Quaternary structure and composition of squash NADH:nitrate reductase (1985), J. Biol. Chem., 260, 3380-3385.
[Oji 1985] Oji, Y.; Mamano, T.; Ryoma, Y.; Miki, Y.; Okamoto, S. Purification and characterization of NADH-nitrate reductase from leaves of 2-row barley, and its activity as affected by some metabolites (1985), J. Plant Physiol., 119, 247-256.
[Moureaux 1989] Moureaux, T.; Leydecker, M.T.; Meyer, C. Purification of nitrate reductase from Nicotiana plumbaginifolia by affinity chromatography using 5AMP-sepharose and monoclonal antibodies (1989), Eur. J. Biochem., 179, 617-620.
[Hyde 1990] Hyde, G.E.; Campbell, W.H. High-level expression in Escherichia coli of the catalytically active flavin domain of corn leaf NADH:nitrate reductase and its comparison to human NADH:cytochrome B5 reductase (1990), Biochem. Biophys. Res. Commun., 168, 1285-1291.
[Chamber-Perez 2002] Chamber-Perez, M.A.; Camacho, M.; Burgos R.de C.A.; Mercedes-Lucas, M.; Fernandez-Pascual, M.; Manclus, J.J.; Rosario de Felipe, M. Nitrate reductase isozymes in Bradyrhizobium sp. (Lupinus) bacteroids: localisation, biochemical and kinetic characteristics (2002), J. Plant Physiol., 159, 525-533.
[Jolly 1976] Jolly, S.O.; Campbell, W.; Tolbert, N.E. NADPH- and NADH-nitrate reductases from soybean leaves (1976), Arch. Biochem. Biophys., 174, 431-439.
[Tischler 1978] Tischler, C.R.; Purvis, A.C.; Jordan, W.R. Factors involved in in vitro stabilization of nitrate reductase from cotton (Gossypium ghirsutum L.) cotyledons (1978), Plant Physiol., 61, 714-717.
[Skipper 2001] Skipper, L.; Campbell, W.H.; Mertens, J.A.; Lowe, D.J. Pre-steady-state kinetic analysis of recombinant Arabidopsis NADH:nitrate reductase. Rate-limiting processes in catalysis (2001), J. Biol. Chem., 276, 26995-27002.
[Blasco 1997] Blasco, R.; Castillo, F.; Martinez-Luque, M. The assimilatory nitrate reductase from the phototrophic bacterium, Rhodobacter capsulatus E1F1, is a flavoprotein (1997), FEBS Lett., 414, 45-49.
[Lim 2001] Lim, B.S.; Holm, R.H. Bis(Dithiolene)molybdenum Analogues Relevant to the DMSO Reductase Enzyme Family: Synthesis, Structures, and Oxygen Atom Transfer Reactions and Kinetics (2001), J. Am. Chem. Soc., 123, 1920-1930.
[Trimboli 1996] Trimboli, A.J.; Quinn, G.B.; Smith, E.T.; Barber, M.J. Thiol modification and site directed mutagenesis of the flavin domain of spinach NADH:nitrate reductase (1996), Arch. Biochem. Biophys., 331, 117-126.
[Quinn 1996] Quinn, G.B.; Trimboli, A.J.; Prosser, I.M.; Barber, M.J. Spectroscopic and kinetic properties of a recombinant form of the flavin domain of spinach NADH:nitrate reductase (1996), Arch. Biochem. Biophys., 327, 151-160.
[Barber 2001] Barber, M.J.; Desai, S.K.; Marohnic, C.C. Assimilatory nitrate reductase: lysine 741 participates in pyridine nucleotide binding via charge complementarity (2001), Arch. Biochem. Biophys., 394, 99-110.
[Kanayama 1999] Kanayama, Y.; Kimura, K.; Nakamura, Y.; Ike, T. Purification and characterization of nitrate reductase from nodule cytosol of soybean plants (1999), Physiol. Plant., 105, 396-401.
[Nakamura 1993] Nakamura, Y.; Ikawa, T. Purification and properties of NADH: nitrate reductase from the red alga Porphyra yezoensis (1993), Plant Cell Physiol., 34, 1239-1249.
[Lopes 2002] Lopes, P.F.; Oliveira, M.d.C.; Colepicolo, P. Characterization and daily variation of nitrate reductase in Gracilaria tenuistipitata (Rhodophyta) (2002), Biochem. Biophys. Res. Commun., 295, 50-54.
[Su 1997] Su, W.; Mertens, J.A.; Kanamaru, K.; Campbell, W.H.; Crawford, N.M. Analysis of wild-type and mutant plant nitrate reductase expressed in the methylotrophic yeast Pichia pastoris (1997), Plant Physiol., 115, 1135-1143.
[Gao 1993] Gao, Y.; Smith, G.J.; Albert, R.S. Nitrate reductase from the marine diatom Skeletonema costatum. Biochemical and immunological characterization (1993), Plant Physiol., 103, 1437-1445.
[Barber 2002] Barber, M.J.; Desai, S.K.; Marohnic, C.C.; Hernandez, H.H.; Pollock, V.V. Synthesis and bacterial expression of a gene encoding the heme domain of assimilatory nitrate reductase (2002), Arch. Biochem. Biophys., 402, 38-50.
[Pollock 2002] Pollock, V.V.; Conover, R.C.; Johnson, M.K.; Barber, M.J. Bacterial expression of the molybdenum domain of assimilatory nitrate reductase: production of both the functional molybdenum-containing domain and the nonfunctional tungsten analog (2002), Arch. Biochem. Biophys., 403, 237-248.
[Sherameti 2005] Sherameti, I.; Shahollari, B.; Venus, Y.; Altschmied, L.; Varma, A.; Oelmueller, R. The endophytic fungus Piriformospora indica stimulates the expression of nitrate reductase and the starch-degrading enzyme glucan-water dikinase in tobacco and Arabidopsis roots through a homeodomain transcription factor that binds to a conserved motif in their promoters (2005), J. Biol. Chem., 280, 26241-26247.
[Quan 2005] Quan, D.; Shim, J.H.; Kim, J.D.; Park, H.S.; Cha, G.S.; Nam, H. Electrochemical determination of nitrate with nitrate reductase-immobilized electrodes under ambient air (2005), Anal. Chem., 77, 4467-4473.
[Reda 2006] Reda, M.; Klobus, G. Modifications of the activity of nitrate reductase from cucumber roots (2006), Biol. Plant., 50, 42-47.
[Munzarova 2006] Munzarova, E.; Lorenzen, B.; Brix, H.; Vojtiskova, L.; Votrubova, O. Effect of NH4+/NO3- availability on nitrate reductase activity and nitrogen accumulation in wetland helophytes Phragmites australis and Glyceria maxima (2006), Environ. Exp. Bot., 55, 49-60.
[Rigobello-Masini 2006] Rigobello-Masini, M.; Masini, J.C.; Aidar, E. The profiles of nitrate reductase and carbonic anhydrase activity in batch cultivation of the marine microalgae Tetraselmis gracilis growing under different aeration conditions (2006), FEMS Microbiol. Ecol., 57, 18-25.
[Carillo 2005] Carillo, P.; Mastrolonardo, G.; Nacca, F.; Fuggi, A. Nitrate reductase in durum wheat seedlings as affected by nitrate nutrition and salinity (2005), Funct. Plant Biol., 32, 209-219.
[Barbier 2005] Barbier, G.G.; Campbell, W.H. Viscosity effects on eukaryotic nitrate reductase activity (2005), J. Biol. Chem., 280, 26049-26054.
[Dubois 2005] Dubois, V.; Botton, E.; Meyer, C.; Rieu, A.; Bedu, M.; Maisonneuve, B.; Mazier, M. Systematic silencing of a tobacco nitrate reductase transgene in lettuce (Lactuca sativa L.) (2005), J. Exp. Bot., 56, 2379-2388.
[Fan 2006] Fan, X.; Gordon-Weeks, R.; Shen, Q.; Miller, A.J. Glutamine transport and feedback regulation of nitrate reductase activity in barley roots leads to changes in cytosolic nitrate pools (2006), J. Exp. Bot., 57, 1333-1340.
[Nathawat 2005] Nathawat, N.S.; Kuhad, M.S.; Goswami, C.L.; Patel, A.L.; Kumar, R. Nitrogen-metabolizing enzymes: Effect of nitrogen sources and saline irrigation (2005), J. Plant Nutr., 28, 1089-1101.
[Venkatesan 2005] Venkatesan, S. Impact of genotype and micronutrient applications on nitrate reductase activity of tea leaves (2005), J. Sci. Food Agric., 85, 513-516.
[Lartigue 2005] Lartigue, J.; Sherman, T.D. Response of Enteromorpha sp. (Chlorophyceae) to a nitrate pulse: Nitrate uptake, inorganic nitrogen storage and nitrate reductase activity (2005), Mar. Ecol., 292, 147-157.
[Sohaskey 2005] Sohaskey, C.D. Regulation of nitrate reductase activity in Mycobacterium tuberculosis by oxygen and nitric oxide (2005), Microbiology, 151, 3803-3810.
[Correia 2005] Correia, M.J.; Fonseca, F.; Azedo-Silva, J.; Dias, C.; David, M.M.; Barrote, I.; Osorio, M.L.; Osorio, J. Effects of water deficit on the activity of nitrate reductase and content of sugars, nitrate and free amino acids in the leaves and roots of sunflower and white lupin plants growing under two nutrient supply regimes (2005), Physiol. Plant., 124, 61-70.
[Sinnige 2005] Sinnige, M.P.; Roobeek, I.; Bunney, T.D.; Visser, A.J.; Mol, J.N.; de Boer, A.H. Single amino acid variation in barley 14-3-3 proteins leads to functional isoform specificity in the regulation of nitrate reductase (2005), Plant J., 44, 1001-1009.
[Debouba 2006] Debouba, M.; Gouia, H.; Valadier, M.H.; Ghorbel, M.H.; Suzuki, A. Salinity-induced tissue-specific diurnal changes in nitrogen assimilatory enzymes in tomato seedlings grown under high or low nitrate medium (2006), Plant Physiol. Biochem., 44, 409-419.
[Provan 2006] Provan, F.; Haavik, J.; Lillo, C. The regulatory phosphorylated serine in full-length nitrate reductase is necessary for optimal binding to a 14-3-3 protein (2006), Plant Sci., 170, 394-398.
[Fujii 2008] Fujii, T.; Takaya, N. Denitrification by the fungus Fusarium oxysporum involves NADH-nitrate reductase (2008), Biosci. Biotechnol. Biochem., 72, 412-420.
[Sicher 2008] Sicher, R.C.; Bunce, J.A. Growth, photosynthesis, nitrogen partitioning and responses to CO(2) enrichment in a barley mutant lacking NADH-dependent nitrate reductase activity (2008), Physiol. Plant., 134, 31-40.
[Lambeck 2010] Lambeck, I.; Chi, J.C.; Krizowski, S.; Mueller, S.; Mehlmer, N.; Teige, M.; Fischer, K.; Schwarz, G. Kinetic analysis of 14-3-3-inhibited Arabidopsis thaliana nitrate reductase (2010), Biochemistry, 49, 8177-8186.
[Nemie-Feyissa 2013] Nemie-Feyissa, D.; Krolicka, A.; F?rland, N.; Hansen, M.; Heidari, B.; Lillo, C. Post-translational control of nitrate reductase activity responding to light and photosynthesis evolved already in the early vascular plants (2013), J. Plant Physiol., 170, 662-667.
[Llamas 2017] Llamas, A.; Chamizo-Ampudia, A.; Tejada-Jimenez, M.; Galvan, A.; Fernandez, E. The molybdenum cofactor enzyme mARC moonlighting or promiscuous enzyme? (2017), Biofactors, 43, 486-494 .
[Chow 2013] Chow, F.; Pedersen, M.; Oliveira, M. Modulation of nitrate reductase activity by photosynthetic electron transport chain and nitric oxide balance in the red macroalga Gracilaria chilensis (Gracilariales, Rhodophyta) (2013), J. Appl. Phycol., 25, 1847-1853 .
[You 2018] You, C.; Liu, C.; Li, Y.; Jiang, P.; Ma, Q. Structural and enzymatic analysis of the cytochrome b5 reductase domain of Ulva prolifera nitrate reductase (2018), Int. J. Biol. Macromol., 111, 1175-1182 .